TNIK: innate immunity interactions
Curated in InnateDB. Organism: Homo sapiens.

NCK1 physically interacts with TNIK (physical interaction). anti tag coimmunoprecipitation, epithelial cell, embryonic kidney cell line, PMID 10521462
Phosphorylation of TNIK by TNIK (phosphorylation; TNIK as enzyme, TNIK as enzyme target). in-gel kinase assay, epithelial cell, embryonic kidney cell line, PMID 10521462
TNIK physically interacts with TRAF2 (physical interaction). anti tag coimmunoprecipitation, epithelial cell, embryonic kidney cell line, PMID 10521462; anti bait coimmunoprecipitation, PMID 22904686